Reaction: H2O + H-TSAVLQSGFRK-NH2 <-> H-SGFRK-NH2 + H-TSAVLQ-OH (SABIO-RK)

SARS coronavirus: SARS coronavirus main proteinase (EC 3.4.22.69), 1a (P0C6U8), rep (P0C6X7). Source: Design, synthesis, and biological evaluation of novel dipeptide-type SARS-CoV 3CL protease inhibitors: structure-activity relationship study (PMID 23747811).
  H-TSAVLQSGFRK-NH2 + H2O => H-TSAVLQ-OH + H-SGFRK-NH2; inhibited by Benzyl ((S)-1-(((S)-1-(benzo[d]thiazol-2-yl)-1-oxo-3-((S)-2-oxopyrrolidin-3-yl)propan-2-yl)amino)-4-methyl-1-oxopentan-2-yl)carbamate
  H2O + H-TSAVLQSGFRK-NH2 => H-TSAVLQ-OH + H-SGFRK-NH2; inhibited by (S)-N-((S)-1-(Benzo[d]thiazol-2-yl)-1-oxo-3-((S)-2-oxopyrrolidin-3-yl)propan-2-yl)-4-methyl-2-(2-phenoxyacetamido)pentanamide
  H-TSAVLQSGFRK-NH2 + H2O => H-TSAVLQ-OH + H-SGFRK-NH2; inhibited by (S)-N-((S)-1-(Benzo[d]thiazol-2-yl)-1-oxo-3-((S)-2-oxopyrrolidin-3-yl)propan-2-yl)-2-(2-((2-methoxyphenyl)amino)acetamido)-4-methylpentanamide
SARS coronavirus: SARS coronavirus main proteinase (EC 3.4.22.69), 1a (P0C6U8), rep (P0C6X7). Source: Development of potent dipeptide-type SARS-CoV 3CL protease inhibitors with novel P3 scaffolds: design, synthesis, biological evaluation, and docking studies (PMID 23994330).
  H-TSAVLQSGFRK-NH2 + H2O => H-SGFRK-NH2 + H-TSAVLQ-OH; inhibited by N-((S)-1-(((S)-1-(Benzo[d]thiazol-2-yl)-1-oxo-3-((S)-2-oxopyrrolidin-3-yl)propan-2-yl)amino)-4-methyl-1-oxopentan-2-yl)-5-chloro-1H-indole-2-carboxamide
  H2O + H-TSAVLQSGFRK-NH2 => H-TSAVLQ-OH + H-SGFRK-NH2; inhibited by N-((S)-1-(((S)-1-(Benzo[d]thiazol-2-yl)-1-oxo-3-((S)-2-oxopyrrolidin-3-yl)propan-2-yl)amino)-4-methyl-1-oxopentan-2-yl)-4-isobutoxy-1H-indole-2-carboxamide
  H2O + H-TSAVLQSGFRK-NH2 => H-TSAVLQ-OH + H-SGFRK-NH2; inhibited by N-((S)-1-(((S)-1-(Benzo[d]thiazol-2-yl)-1-oxo-3-((S)-2-oxopyrrolidin-3-yl)propan-2-yl)amino)-4-methyl-1-oxopentan-2-yl)-4-hydroxy-1H-indole-2-carboxamide
SARS coronavirus: SARS coronavirus main proteinase (EC 3.4.22.69), 1a (P0C6U8), rep (P0C6X7), 1a (P0C6U8), rep (P0C6X7). Source: Evaluation of peptide-aldehyde inhibitors using R188I mutant of SARS 3CL protease as a proteolysis-resistant mutant (PMID 18845442).
  H2O + H-TSAVLQSGFRK-NH2 => H-TSAVLQ-OH + H-SGFRK-NH2
  H-TSAVLQSGFRK-NH2 + H2O => H-TSAVLQ-OH + H-SGFRK-NH2; inhibited by Ac-Val-N-[(2S)-5-(dimethylamino)-1,5-dioxo-2-pentanyl]-L-leucinamide
  H-TSAVLQSGFRK-NH2 + H2O => H-SGFRK-NH2 + H-TSAVLQ-OH; inhibited by Ac-Ser-Ala-Val-N-[(2S)-5-(dimethylamino)-1,5-dioxo-2-pentanyl]-L-leucinamide
  values for mutant R188I 3CLpro (aa 3241-3546), pH 7.5, 37.0 °C: Km(H-TSAVLQSGFRK-NH2) 3.38e-05 M, kcat(H-TSAVLQSGFRK-NH2) 4753 s^-1, kcat/Km(H-TSAVLQSGFRK-NH2) 1.569e+08 M^-1 s^-1
  values for mutant R188I, C-terminal His6-tagged 3CLpro (aa 3241-3546), pH 7.5, 37.0 °C: Km(H-TSAVLQSGFRK-NH2) 3.18e-05 M, kcat(H-TSAVLQSGFRK-NH2) 153 s^-1, kcat/Km(H-TSAVLQSGFRK-NH2) 4.8e+06 M^-1 s^-1
SARS coronavirus: SARS coronavirus main proteinase (EC 3.4.22.69), rep (P0C6X7), 1a (P0C6U8). Source: Design, synthesis, and biological evaluation of novel dipeptide-type SARS-CoV 3CL protease inhibitors: structure-activity relationship study (PMID 23747811).
  H-TSAVLQSGFRK-NH2 + H2O => H-SGFRK-NH2 + H-TSAVLQ-OH; inhibited by (S)-N-((S)-1-(Benzo[d]thiazol-2-yl)-1-oxo-3-((S)-2-oxopyrrolidin-3-yl)propan-2-yl)-2-(2-(4-methoxyphenyl)acetamido)-4-methylpentanamide
  H-TSAVLQSGFRK-NH2 + H2O => H-TSAVLQ-OH + H-SGFRK-NH2; inhibited by (S)-N-((S)-1-(Benzo[d]thiazol-2-yl)-1-oxo-3-((S)-2-oxopyrrolidin-3-yl)propan-2-yl)-2-(2-((3-methoxyphenyl)amino)acetamido)-4-methylpentanamide
SARS coronavirus: SARS coronavirus main proteinase (EC 3.4.22.69), rep (P0C6X7), 1a (P0C6U8). Source: Development of potent dipeptide-type SARS-CoV 3CL protease inhibitors with novel P3 scaffolds: design, synthesis, biological evaluation, and docking studies (PMID 23994330).
  H2O + H-TSAVLQSGFRK-NH2 => H-SGFRK-NH2 + H-TSAVLQ-OH; inhibited by N-((S)-1-(((S)-1-(Benzo[d]thiazol-2-yl)-1-oxo-3-((S)-2-oxopyrrolidin-3-yl)propan-2-yl)amino)-4-methyl-1-oxopentan-2-yl)-1H-indole-2-carboxamide
  H2O + H-TSAVLQSGFRK-NH2 => H-TSAVLQ-OH + H-SGFRK-NH2; inhibited by N-((S)-1-(((S)-1-(Benzo[d]thiazol-2-yl)-1-oxo-3-((S)-2-oxopyrrolidin-3-yl)propan-2-yl)amino)-4-methyl-1-oxopentan-2-yl)-5-methoxy-1H-indole-2-carboxamide
  H2O + H-TSAVLQSGFRK-NH2 => H-SGFRK-NH2 + H-TSAVLQ-OH; inhibited by N-((S)-1-(((S)-1-(Benzo[d]thiazol-2-yl)-1-oxo-3-((S)-2-oxopyrrolidin-3-yl)propan-2-yl)amino)-4-methyl-1-oxopentan-2-yl)-4-methoxy-1H-indole-2-carboxamide
  H-TSAVLQSGFRK-NH2 + H2O => H-SGFRK-NH2 + H-TSAVLQ-OH; inhibited by N-((S)-1-(((S)-1-(Benzo[d]thiazol-2-yl)-1-oxo-3-((S)-2-oxopyrrolidin-3-yl)propan-2-yl)amino)-4-methyl-1-oxopentan-2-yl)-1H-benzo[d]imidazole-2-carboxamide
SARS coronavirus: SARS coronavirus main proteinase (EC 3.4.22.69), rep (P0C6X7), 1a (P0C6U8), 1a (P0C6U8), rep (P0C6X7). Source: Evaluation of peptide-aldehyde inhibitors using R188I mutant of SARS 3CL protease as a proteolysis-resistant mutant (PMID 18845442).
  H-TSAVLQSGFRK-NH2 + H2O => H-SGFRK-NH2 + H-TSAVLQ-OH
  H2O + H-TSAVLQSGFRK-NH2 => H-TSAVLQ-OH + H-SGFRK-NH2; inhibited by Ac-Ala-Val-N-[(2S)-5-(dimethylamino)-1,5-dioxo-2-pentanyl]-L-leucinamide
  H-TSAVLQSGFRK-NH2 + H2O => H-SGFRK-NH2 + H-TSAVLQ-OH; inhibited by Ac-Thr-Ser-Ala-Val-N-[(2S)-5-(dimethylamino)-1,5-dioxo-2-pentanyl]-L-leucinamide
  values for mutant R188I 3CLpro (aa 3241-3546), pH 7.5, 37.0 °C: Km(H-TSAVLQSGFRK-NH2) 3.38e-05 M, kcat(H-TSAVLQSGFRK-NH2) 4753 s^-1, kcat/Km(H-TSAVLQSGFRK-NH2) 1.569e+08 M^-1 s^-1
  values for mutant R188I, C-terminal His6-tagged 3CLpro (aa 3241-3546), pH 7.5, 37.0 °C: Km(H-TSAVLQSGFRK-NH2) 3.18e-05 M, kcat(H-TSAVLQSGFRK-NH2) 153 s^-1, kcat/Km(H-TSAVLQSGFRK-NH2) 4.8e+06 M^-1 s^-1